Organism: Homo sapiens

Regulation collected from pathway and interaction resources:
- STAT6 (Signal transducer and activator of transcription 6) regulates transcription of [this gene product] [PAZAR; PMID 21828071]

Intercellular roles and location: intracellular, tight junction

Target: RPGRIP1L
Identifier: Q68CZ1
Protein name: Protein fantom